Reaction: H2O + N-Formyl-Met-Leu-Glu <-> Formate + Met-Leu-Glu (SABIO-RK)

Arabidopsis thaliana: peptide deformylase (EC 3.5.1.88), PDF1B (Q9FUZ2). Source: Distinctive features of the two classes of eukaryotic peptide deformylases (PMID 11733990).
  H2O + N-Formyl-Met-Leu-Glu => Formate + Met-Leu-Glu; cofactor Ni2+; rate law Michaelis-Menten; recombinant; pH 7.5, 37 °C; Km(N-Formyl-Met-Leu-Glu) 0.012 ± 0.003 M, kcat 9.2 ± 1.7 s^-1
Arabidopsis thaliana: peptide deformylase (EC 3.5.1.88), PDF1A (Q9FV53). Source: Distinctive features of the two classes of eukaryotic peptide deformylases (PMID 11733990).
  H2O + N-Formyl-Met-Leu-Glu => Met-Leu-Glu + Formate; cofactor Zn2+; rate law Michaelis-Menten; recombinant; pH 7.5, 37 °C; kcat 1.1 ± 0.3 s^-1, Km(N-Formyl-Met-Leu-Glu) 0.008 ± 0.003 M